Organism: Pseudomonas aeruginosa PAO1
Source: PAMDB

Proteins
Nicotinate-nucleotide adenylyltransferase (nadD, PA4006); NADH pyrophosphatase (nudC, PA1823); Nicotinate phosphoribosyltransferase (pncB, PA4919); nicotinate phosphoribosyltransferase (pncB2, PA4376)

Metabolites
L-glutamine; L-glutamate; nicotinamide; 5-phospho-alpha-D-ribose+1-diphosphate; nicotinate; ADP; phosphate; NAD+; AMP; H2O; beta-nicotinamide+D-ribonucleotide; ammonium; H+; ATP; beta-nicotinate+D-ribonucleotide; nicotinate+adenine+dinucleotide; diphosphate

Pathway: NAD salvage pathway I (PYRIDNUCSAL-PWY)